long chain fatty acid ester synthesis (engineered)

Organisms with evidence: Saccharomyces cerevisiae, Lathyrus oleraceus, Zymomonas mobilis, Chlamydomonas reinhardtii, Pyrococcus furiosus, Gluconobacter oxydans, Arabidopsis thaliana, Homo sapiens, Rattus norvegicus, Botryococcus braunii BOT88-2, Acinetobacter baylyi ADP1
Source: MetaCyc
The source copy stores no step order; order and directions below are inferred from shared metabolites.

Identifier: PWY-6873
Pathway class: Generation of Precursor Metabolites and Energy
Expected taxonomic range: Bacteria

Steps:
1. pyruvate + H+ => acetaldehyde + CO2 (EC 4.1.1.1; RXN-6161)
   enzyme: pyruvate decarboxylase, gene not recorded (protein pyruvate ferredoxin oxidoreductase α subunit + pyruvate ferredoxin oxidoreductase β subunit + pyruvate ferredoxin oxidoreductase δ subunit + pyruvate ferredoxin oxidoreductase γ subunit)
   enzyme: pyruvate decarboxylase [Saccharomyces cerevisiae], encoded by PDC5 (YLR134W)
   enzyme: pyruvate carboxy-lyase [Saccharomyces cerevisiae], encoded by PDC1 (YLR044C), PDC6 (YGR087C)
   enzyme: pyruvate decarboxylase [Pisum sativum], encoded by PDC1 (P51850)
   enzyme: pyruvate decarboxylase [Zymomonas mobilis], encoded by pdc (ZMO1360); cofactors: Mg2+, thiamine diphosphate
   enzyme: pyruvate decarboxylase, gene not recorded; inhibited by K+ (competitive), potassium chloride (competitive)
   enzyme: pyruvate decarboxylase [Chlamydomonas reinhardtii], encoded by PDC3
   enzyme: pyruvate decarboxylase [Pyrococcus furiosus], encoded by porG, porD, porB, porA
2. acetaldehyde + an ubiquinol <=> ethanol + a ubiquinone (EC 1.1.5.5; RXN-11039)
   enzyme: alcohol dehydrogenase [Gluconobacter oxydans], encoded by adhS (GOX0756) + adhB (GOX1067) + adhA (GOX1068); cofactors: a c-type cytochrome, pyrroloquinoline quinone
   enzyme: ethanol dehydrogenase [Zymomonas mobilis], encoded by adhB (ZMO1596)
3. a long-chain fatty acid + coenzyme A + ATP => a long-chain fatty acyl-CoA + diphosphate + AMP (EC 6.2.1.3; RXN-7904)
   enzyme: long-chain-fatty-acid-CoA ligase [Arabidopsis thaliana], encoded by LACS5 (At4g11030), LACS3 (At1g64400), LACS1 (At2g47240), LACS4 (At4g23850), LACS8 (At2g04350)
   enzyme: long-chain-fatty-acid-CoA ligase [Arabidopsis thaliana], encoded by LACS9 (At1g77590); located in plastid envelope
   enzyme: long-chain acyl-CoA synthetase [Arabidopsis thaliana], encoded by LACS7 (At5g27600), LACS6 (At3g05970); located in peroxisome
   enzyme: Very long-chain acyl-CoA synthetase [Homo sapiens], encoded by SLC27A2 (O14975); located in peroxisomal membrane, endoplasmic reticulum, peroxisomal lumen
   enzyme: long-chain acyl-CoA synthetase [Rattus norvegicus], encoded by Acs1 (P18163); cofactors: Mg2+; inhibited by triacsin C (competitive), 5,8,11,14-icosatetraynoate; located in endoplasmic reticulum membrane, mitochondrion
   enzyme: long-chain-fatty-acid—CoA ligase [Homo sapiens], encoded by ACSL1 (P33121)
   enzyme: long-chain-fatty-acid—CoA ligase, gene not recorded
   enzyme: long-chain-fatty-acid-CoA ligase [Botryococcus braunii], encoded by FX056196
4. a long-chain fatty acyl-CoA + ethanol => a long-chain acyl ethyl ester + coenzyme A (EC 2.3.1.75; RXN-12639)
   enzyme: wax ester synthase [Acinetobacter sp. ADP1], encoded by atfA (ACIAD0832)
   follows step 2

Genes (25): PDC5, PDC1, pdc, PDC6, PDC3, porG, porD, porB, porA, adhS, adhB, adhA, LACS5, LACS9, LACS3, LACS7, LACS1, LACS4, SLC27A2, LACS6, Acs1, LACS8, ACSL1, FX056196, atfA
